4-hydroxycyclophosphamide
Homo sapiens, Comparative Toxicogenomics Database, MeSH C012358

Interactions in context:
- CYP2B6 protein results in increased chemical synthesis of 4-hydroxycyclophosphamide (PMID 24819615)
- [CYP2C19 protein results in increased hydroxylation of Cyclophosphamide] which results in increased chemical synthesis of 4-hydroxycyclophosphamide (PMID 30500380)
- CYP2C9 protein results in increased chemical synthesis of 4-hydroxycyclophosphamide (PMID 24819615)
- [CYP3A4 protein results in increased hydroxylation of Cyclophosphamide] which results in increased chemical synthesis of 4-hydroxycyclophosphamide (PMID 30500380)
